4-iminobutan-1-amine (cpd45677) in ModelSEED biochemistry

formula C4H12N2, charge 2, mass 88.152; SMILES [NH2+]=CCCC[NH3+]; InChIKey KKGJQGHGLGXNII-UHFFFAOYSA-P

Synonyms: dehydroputrescine (ambiguous)

MetaCyc CPD-23336

Formed in:
- NH3 + 4-Aminobutanal => H2O + 4-iminobutan-1-amine (rxn58536)
- NAD + Putrescine => NADH + H+ + 4-iminobutan-1-amine (rxn60667)